belumosudil
Type: synthetic organic, approved drug

Targets:
Rho associated coiled-coil containing protein kinase 1 [ROCK1] (inhibitor, inhibition, selective; pIC50 4.6; human; PMID 18832915)
Rho associated coiled-coil containing protein kinase 2 [ROCK2] (inhibitor, inhibition, selective; pIC50 7.0; human; PMID 18832915)